Therapeutic implication for mitochondria transfer
Mitochondrial Transfer: From Bench to Bedside. Gentaro Ikeda, et al. Circ Res. 2026 Apr 10;138(8). PMC13182995, F4

Mitochondrial transfer offers therapeutic potential through three major approaches: cell-based, cell-free (vesicle or free mitochondria), and indirect interventions. In cell-based therapies, donor cells transfer functional mitochondria via tunneling nanotubes (TNTs) or extracellular vesicles (EVs), improving bioenergetics and tissue repair via paracrine effect. Cell-free approaches use mitochondria-containing extracellular vesicles (EV-mito) or isolated mitochondria as therapeutic agents. EV-mediated delivery provides low immunogenicity and protection of mitochondria from extracellular environment. Free mitochondria offer rapid metabolic rescue but face stability and immune-activation challenges. Indirect enhancement through exercise, nutrition, or activation of PGC-1α/AMPK/SIRT1 pathways promotes mitochondrial biogenesis and may enhance transfer efficiency and integration. Although the field of mitochondrial transfer therapy is still in its infancy, rapid progress in bioengineering, delivery systems, and mechanistic understanding holds promise for overcoming current challenges and realizing its clinical potential. Illustration credit: Sceyence Studios
